Relations of Homo sapiens PDE1C in Comparative Toxicogenomics Database, through Pathway Commons
Pathway Commons computed the links between genes from records about chemicals. Many just mean that two genes share a chemical or a treatment in the cited papers.

PDE1C has its expression controlled by NOG [PMID 27188386]; TGFB1 [PMID 30165855].
PDE1C is affected by 17beta-estradiol [PMID 30165855]; Aflatoxin B2 alpha [PMID 30157460]; CGP 52608 [PMID 28238834]; Didecyldimethylammonium [PMID 32763356]; aflatoxin B1 [PMID 27153756, 30157460]; benzo[a]pyrene [PMID 27901495, 30157460, 32234424]; benzo[e]pyrene [PMID 30157460]; bis(2-ethylhexyl) phthalate [PMID 31163220]; bisphenol A [PMID 29275510]; butanal [PMID 26079696]; cadmium atom [PMID 24376830, 36602393, 37325564]; cisplatin [PMID 27392435]; clothianidin [PMID 31626844]; cyclosporin A [PMID 20106945]; dorsomorphin [PMID 27188386]; doxorubicin [PMID 29803840, 30031762]; levonorgestrel [PMID 19074003]; methapyrilene [PMID 30157460]; methylisothiazolinone [PMID 31629900]; methylmercury chloride [PMID 28001369]; nickel atom [PMID 25583101]; paracetamol [PMID 29067470]; perfluorononanoic acid [PMID 32588087]; progesterone [PMID 21795739]; silicon dioxide [PMID 25895662].
PDE1C is affected by temozolomide [PMID 31758290]; testosterone undecanoate [PMID 19074003]; triclosan [PMID 30510588]; valproic acid [PMID 27188386, 29154799]; vorinostat [PMID 27188386].
PDE1C is in a complex with RORA.